melezitose
Homo sapiens, Comparative Toxicogenomics Database, MeSH C005190

Effects on cell and tissue processes:
- [bisphenol F affects metabolic process] which affects the abundance of melezitose, in Colon (PMID 34774955)
